MNXR151222: RE0574

Reaction: 3-oxotetracosanoyl-CoA (MNXM1103371) + 5 H(+) (MNXM1) + NADPH (MNXM738702) = 3-hydroxytetracosanoyl-CoA (MNXM1105747) + NADP(+) (MNXM5)
Mass and charge balanced.
Compounds:
- 3-oxotetracosanoyl-CoA (MNXM1103371; chebi:73977), C45H76N7O18P3S, charge -4, SMILES CCCCCCCCCCCCCCCCCCCCCC(=O)CC(=O)SCCNC(=O)CCNC(=O)[C@H](O)C(C)(C)COP(=O)([O-])OP(=O)([O-])OC[C@H]1O[C@@H](N2C=NC3=C2N=CN=C3N)[C@H](O)[C@@H]1OP(=O)([O-])[O-]
- H(+) (MNXM1; mnx:PROTON), H, charge 1, SMILES [H+]
- NADPH (MNXM738702; chebi:57783), C21H26N7O17P3, charge -4, SMILES NC(=O)C1=CN([C@@H]2O[C@H](COP(=O)([O-])OP(=O)([O-])OC[C@H]3O[C@@H](N4C=NC5=C4N=CN=C5N)[C@H](OP(=O)([O-])[O-])[C@@H]3O)[C@@H](O)[C@H]2O)C=CC1
- 3-hydroxytetracosanoyl-CoA (MNXM1105747; chebi:52326), C45H82N7O18P3S, charge 0, SMILES CCCCCCCCCCCCCCCCCCCCCC(O)CC(=O)SCCNC(=O)CCNC(=O)[C@H](O)C(C)(C)COP(=O)(O)OP(=O)(O)OC[C@H]1O[C@@H](N2C=NC3=C2N=CN=C3N)[C@H](O)[C@@H]1OP(=O)(O)O
- NADP(+) (MNXM5; chebi:58349), C21H25N7O17P3, charge -3, SMILES NC(=O)C1=CC=C[N+]([C@@H]2O[C@H](COP(=O)([O-])OP(=O)([O-])OC[C@H]3O[C@@H](N4C=NC5=C4N=CN=C5N)[C@H](OP(=O)([O-])[O-])[C@@H]3O)[C@@H](O)[C@H]2O)=C1
EC numbers: 1.1.1.330 (very-long-chain 3-oxoacyl-CoA reductase)

The same reaction in each source database:
- BiGG RE0574C (RE0574): Nicotinamide adenine dinucleotide phosphate + 3-hydroxytetracosanoyl-CoA(4-) = H+ + Nicotinamide adenine dinucleotide phosphate - reduced + 3-oxotetracosanoyl-CoA
- VMH RE0574C: h + Nicotinamide adenine dinucleotide phosphate - reduced + 3-oxotetracosanoyl-CoA => Nicotinamide adenine dinucleotide phosphate + 3-hydroxytetracosanoyl-CoA
